2-(9Z-octadecenoyl)-glycerol + octanoyl-CoA = 1-octanoyl-2-(9Z)-octadecenoyl-sn-glycerol + CoA
Rhea reaction RHEA:38059

Left side:
- 2-(9Z-octadecenoyl)-glycerol [2-oleoylglycerol]: CHEBI:73990; formula C21H40O4, charge 0; SMILES CCCCCCCC/C=C\CCCCCCCC(=O)OC(CO)CO
- octanoyl-CoA [octanoyl-CoA(4−)]: CHEBI:57386; formula C29H46N7O17P3S, charge -4; SMILES CCCCCCCC(=O)SCCNC(=O)CCNC(=O)[C@H](O)C(C)(C)COP(=O)([O-])OP(=O)([O-])OC[C@H]1O[C@@H](n2cnc3c(N)ncnc32)[C@H](O)[C@@H]1OP(=O)([O-])[O-]
Right side:
- 1-octanoyl-2-(9Z)-octadecenoyl-sn-glycerol [1-octanoyl-2-oleoyl-sn-glycerol]: CHEBI:75462; formula C29H54O5, charge 0; SMILES CCCCCCCC/C=C\CCCCCCCC(=O)O[C@@H](CO)COC(=O)CCCCCCC
- CoA [coenzyme A(4−)]: CHEBI:57287; formula C21H32N7O16P3S, charge -4; SMILES CC(C)(COP(=O)([O-])OP(=O)([O-])OC[C@H]1O[C@@H](n2cnc3c(N)ncnc32)[C@H](O)[C@@H]1OP(=O)([O-])[O-])[C@@H](O)C(=O)NCCC(=O)NCCS
Reaction SMILES (left to right): CCCCCCCC/C=C\CCCCCCCC(=O)OC(CO)CO.CCCCCCCC(=O)SCCNC(=O)CCNC(=O)[C@H](O)C(C)(C)COP(=O)([O-])OP(=O)([O-])OC[C@H]1O[C@@H](N2C=NC3=C2N=CN=C3N)[C@H](O)[C@@H]1OP(=O)([O-])[O-]>>CCCCCCCC/C=C\CCCCCCCC(=O)O[C@@H](CO)COC(=O)CCCCCCC.CC(C)(COP(=O)([O-])OP(=O)([O-])OC[C@H]1O[C@@H](N2C=NC3=C2N=CN=C3N)[C@H](O)[C@@H]1OP(=O)([O-])[O-])[C@@H](O)C(=O)NCCC(=O)NCCS
Status: approved, chemically balanced.
Gene Ontology function: GO:0003846 2-acylglycerol O-acyltransferase activity
Specific form of: a 2-acylglycerol + an acyl-CoA = a 1,2-diacyl-sn-glycerol + CoA (RHEA:32947)

Literature: PMID:12077311
